Enzyme: COP1
Organism: Homo sapiens
Modification: ubiquitination
Protein name: E3 ubiquitin-protein ligase COP1

Substrates and sites (the sources may list a subunit or partner of the modifying enzyme):
CRTC2: Lys212 [SIGNOR; PMID 17805301]; Lys629 [SIGNOR; PMID 17805301]